MNXR134535: R05270

Reaction: 6-deoxyerythronolide B + O2 = erythronolide B
Not balanced or not checked.
Compounds:
- 6-deoxyerythronolide B (MNXM2496; chebi:16089), C21H38O6, charge 0, SMILES CC[C@H]1OC(=O)[C@H](C)[C@@H](O)[C@H](C)[C@@H](O)[C@@H](C)C[C@@H](C)C(=O)[C@H](C)[C@@H](O)[C@H]1C
- O2 (MNXM735438; chebi:15379), O2, charge 0, SMILES O=O
- erythronolide B (MNXM738371; chebi:27977), C21H38O7, charge 0, SMILES CC[C@H]1OC(=O)[C@H](C)[C@@H](O)[C@H](C)[C@@H](O)[C@](C)(O)C[C@@H](C)C(=O)[C@H](C)[C@@H](O)[C@H]1C
EC numbers: 1.14.-.-

The same reaction in each source database:
- ModelSEED rxn03582 (R05270): O2 + 6-Deoxyerythronolide B = Erythronolide B
